MINPP1 (Homo sapiens): relations recorded in HumanCyc
These relations were computed from reaction records, so a cited paper may support only one of the underlying steps.

MINPP1 catalyses a step that precedes the step catalysed by ENO1 [PMID 1369209, 18413611]; ENO2 [PMID 2045099, 18413611]; ENO3 [PMID 11506403, 18413611].
MINPP1 controls consumption of 1D-myo-inositol 1,4,5,6-tetrakisphosphate(8-) [PMID 7832765]; myo-inositol hexakisphosphate(12-) [PMID 1653239, 7832765, 9923613, 10087200, 15979280].
MINPP1 controls production of 1D-myo-inositol 1,2,3,4,5-pentakisphosphate(10-) [PMID 7832765]; 1D-myo-inositol 1,2,3,5,6-pentakisphosphate(10-) [PMID 7832765]; 1D-myo-inositol 1,2,4,5,6-pentakisphosphate(10-) [PMID 7832765]; 1L-myo-inositol 1,2,3,4,6-pentakisphosphate(10-) [PMID 7832765]; myo-inositol 1,3,4,5,6-pentakisphosphate [PMID 7832765].